Reaction: 3'-Phosphoadenylyl sulfate + 11-Hydroxyjasmonate <-> Adenosine 3',5'-bisphosphate + 11-Hydroxyjasmonate sulfate (SABIO-RK)

Arabidopsis thaliana: Sulfotransferases (EC 2.8.2).
  3'-Phosphoadenylyl sulfate + 11-Hydroxyjasmonate => Adenosine 3',5'-bisphosphate + 11-Hydroxyjasmonate sulfate; recombinant; pH 7.5, 25 °C; Km(11-Hydroxyjasmonate) 5e-05 M, concentration(11-Hydroxyjasmonate) 1e-05 to 0.00015 M, concentration(unknown compound) 0.04 mg/ml